otx2b (ZFIN:ZDB-GENE-980526-406)
GO-CAM causal activity model. Organism: Danio rerio.

Annotated activities:
- otx2b acts causally upstream of or within midbrain-hindbrain boundary development [genetic interaction: PMID 16611693]
- otx2b acts causally upstream of or within cerebellum development [genetic interaction: PMID 24183937]
- otx2b acts causally upstream of or within cellular response to alcohol [direct assay: PMID 17013923]
- otx2b acts causally upstream of or within retinal pigment epithelium development [genetic interaction: PMID 23139843]
- otx2b acts causally upstream of or within midbrain development [genetic interaction: PMID 16611693]
- otx2b acts causally upstream of or within hindbrain development [genetic interaction: PMID 16611693]